caffeine dehydrogenase
Rhea reaction RHEA:27902

Enzyme classification: EC 1.17.5.2, caffeine dehydrogenase
Equation: ubiquinone-0 + caffeine + H2O = ubiquinol-0 + 1,3,7-trimethylurate
Left side:
- ubiquinone-0: CHEBI:27906; formula C9H10O4, charge 0; SMILES COC1=C(OC)C(=O)C(C)=CC1=O
- caffeine: CHEBI:27732; formula C8H10N4O2, charge 0; SMILES Cn1c(=O)c2c(ncn2C)n(C)c1=O
- H2O [water]: CHEBI:15377; formula H2O, charge 0; SMILES O
Right side:
- ubiquinol-0: CHEBI:60899; formula C9H12O4, charge 0; SMILES COc1c(O)cc(C)c(O)c1OC
- 1,3,7-trimethylurate [1,3,7-trimethyluric acid]: CHEBI:691622; formula C8H10N4O3, charge 0; SMILES Cn1c(=O)c2c([nH]c(=O)n2C)n(C)c1=O
Reaction SMILES (left to right): COC1=C(OC)C(=O)C(C)=CC1=O.CN1C=NC2=C1C(=O)N(C)C(=O)N2C.[H]O[H]>>COC1=C(O)C=C(C)C(O)=C1OC.CN1C(=O)C2=C(NC(=O)N2C)N(C)C1=O
Status: approved, chemically balanced.
Gene Ontology function: GO:0034875 caffeine oxidase activity
Specific form of: caffeine + a ubiquinone + H2O = 1,3,7-trimethylurate + a ubiquinol (RHEA:47148)

Enzymes curated in Swiss-Prot (3 proteins, 1 organisms):
- Pseudomonas sp. (strain CBB1): cdhA, Caffeine dehydrogenase subunit alpha (D7REY3; physiological direction left-to-right; experimental; PMID:17981969); cdhB, Caffeine dehydrogenase subunit beta (D7REY4; physiological direction left-to-right; experimental; PMID:17981969); cdhC, Caffeine dehydrogenase subunit gamma (D7REY5; physiological direction left-to-right; experimental; PMID:17981969)

Literature: PMID:17981969
